cell cycle protein kinase DBF2
KEGG ortholog K06684
Symbol: DBF2
EC: 2.7.11.-

Pathways:
Cell cycle - yeast (map04111)
Hippo signaling pathway - multiple species (map04392)

Genes in model organisms:
Saccharomyces cerevisiae (budding yeast): DBF2
Schizosaccharomyces pombe (fission yeast): mug27

References:
Johnston LH et al. The product of the Saccharomyces cerevisiae cell cycle gene DBF2 has homology with protein kinases and is periodically expressed in the cell cycle. Mol Cell Biol 10:1358-66 (1990) PMID:2181271
Meitinger F et al. Dual function of the NDR-kinase Dbf2 in the regulation of the F-BAR protein Hof1 during cytokinesis. Mol Biol Cell 24:1290-304 (2013) doi:10.1091/mbc.E12-08-0608
